Simplified pathway of steroid hormone biosynthesis and the role of CYP17A1
CYP17A1 and Blood Pressure Reactivity to Stress in Adolescence. Mariel Van Woudenberg, et al. Int J Hypertens. 2015;2015:734586. PMC4321855, F1

Simplified pathway of steroid hormone biosynthesis and the role of CYP17A1. CYP17A1 encodes the enzyme cytochrome P-450c17α (CYP17) that catalyzes steroid 17α-hydroxylase and 17,20-lyase activities and is hence essential for the synthesis of glucocorticoids (17α-hydroxylase activity) and sex steroids (17,20 lyase activity). Adapted from Molina and Belldegrun, 2011 [].

Candidate Homo sapiens genes, from OCR of the figure and alias matching: CYP17A1, CYTL1, PLXNA3
